26-Hydroxy-24-epi-brassinolide
KEGG compound C11051

[Properties]
* Formula: C28H48O7
* Exact mass: 496.34
* Mol weight: 496.6765

[Classification]
* Lipids > ST  Sterol lipids > ST01 Sterols > ST0114 Brassinolides and derivatives

[Cross-references]
* PubChem: 13233
* ChEBI: 1310
* NIKKAJI: J690.345B
